Fatty acid biosynthesis in Streptococcus pyogenes serotype M18 (strain MGAS8232)

Class: Lipid metabolism

Member: Acyl carrier protein, gene acpP (spyM18_1825), UniProt P63445
  Location: Cytoplasm
  Function: Carrier of the growing fatty acid chain in fatty acid biosynthesis.
  Evidence for the pathway: by sequence model
Member: Beta-ketoacyl-[acyl-carrier-protein] synthase III, gene fabH (spyM18_1826), UniProt P64115, EC 2.3.1.180
  malonyl-[ACP] + acetyl-CoA + H(+) = 3-oxobutanoyl-[ACP] + CO2 + CoA [RHEA:12080]
  Location: Cytoplasm
  Evidence for the pathway: by sequence model
